Apoptosis, autophagy and ferroptosis by non-coding RNAs in metastatic non-small cell lung cancer (Review)
Regulation of apoptosis, autophagy and ferroptosis by non-coding RNAs in metastatic non-small cell lung cancer (Review). Lei Xu, et al. Exp Ther Med. 2022 May;23(5):352. PMC9019694, F5

Autophagy regulation in metastasis of NSCLC. The key targets involved in autophagy in metastasis of NSCLC are shown here. The role of autophagy is complex in tumorigenesis and metastasis of NSCLC. NSCLC, non-small cell lung cancer; Dvl2, dishevelled2; CDCA4, cell division cycle associated 4; CARM1, coactivator associated arginine methyltransferase 1; DRAM2, damage-regulated autophagy modulator 2; WIF1, Wnt inhibitory factor1; SAHA, suberoylanilide hydroxamic acid; NIPBL, nipped-B-like protein; TIPRL, TOR signaling pathway regulator-like; FOXO3, forkhead box 03.

Automatic matches of the figure's words to Homo sapiens gene names (unchecked): TNNC1, HOTAIR, DVL2, FOXO3, DRAM2, NIPBL, H2AX, UBE2C, TIPRL, EHMT2, HDGF, MTOR, MAP4K3, ATG3
